Protein: STX4 (syntaxin 4)
Species: Homo sapiens
Database: PhosphoSitePlus regulatory sites
Protein type: Membrane protein, integral; Vesicle
UniProt: Q12846

Modified sites with a known effect (1):
- S78 phosphorylation: ATPLPEEsMKQELQN | domain Syntaxin | function: protein degradation; ubiquitination | note: induce resistance of tumor cells to Cisplatin | PMID 29896202
